Set: ATIAS_PATHOGEN_NETWORK_CLUSTER_8
Species: Arabidopsis thaliana
Database: PlantGSEA
Description: Enriched GO terms:chloroplast; protein complex; photosynthesis; small ribosomal subunit from  Atias et al. BMC Syst Biol. 2009; 3: 86
Collection: other

Genes (54):
- 2-Cys Prx B (2-cysteine peroxiredoxin B)
- AT1G12250 (Pentapeptide repeat-containing protein)
- SAC52 (Ribosomal protein L16p/L10e family protein)
- ALDH2C4 (aldehyde dehydrogenase 2C4)
- LHCB4.2 (light harvesting complex photosystem II)
- ORP3C (OSBP(oxysterol binding protein)-related protein 3C)
- TI1 (trypsin inhibitor protein 1)
- LHCB3 (light-harvesting chlorophyll B-binding protein 3)
- PSAO (photosystem I subunit O)
- AT4G10480 (Nascent polypeptide-associated complex (NAC), alpha subunit family protein)
- AT1G76450 (Photosystem II reaction center PsbP family protein)
- PFL (Ribosomal protein S13/S18 family)
- PHOT1 (phototropin 1)
- UGT85A1 (UDP-Glycosyltransferase superfamily protein)
- AT3G45850 (P-loop containing nucleoside triphosphate hydrolases superfamily protein)
- THM1 (thioredoxin M-type 1)
- NQR (ARP protein (REF))
- RIBA3 (monofunctional riboflavin biosynthesis protein RIBA 3)
- BAM2 (beta-amylase 2)
- COBL5 (COBRA-like protein 5 precursor)
- AT2G41840 (Ribosomal protein S5 family protein)
- AT3G60770 (Ribosomal protein S13/S15)
- UNE5 (thioredoxin family protein)
- PSAN (photosystem I reaction center subunit PSI-N, chloroplast, putative / PSI-N, putative (PSAN))
- AT1G25230 (Calcineurin-like metallo-phosphoesterase superfamily protein)
- CRR3 (chlororespiratory reduction 3)
- RPE (D-ribulose-5-phosphate-3-epimerase)
- AT4G15470 (Bax inhibitor-1 family protein)
- AT1G01100 (60S acidic ribosomal protein family)
- TSA1 (TSK-associating protein 1)
- PnsB1 (NDH-dependent cyclic electron flow 1)
- p24beta2 (emp24/gp25L/p24 family/GOLD family protein)
- AT3G60750 (Transketolase)
- CSP41A (chloroplast stem-loop binding protein of 41 kDa)
- PSAK (photosystem I subunit K)
- AT1G52510 (alpha/beta-Hydrolases superfamily protein)
- ACO2
- XTH7 (xyloglucan endotransglucosylase/hydrolase 7)
- SHM1 (serine transhydroxymethyltransferase 1)
- LHCA3 (PSI type III chlorophyll a/b-binding protein)
- AT2G26500 (cytochrome b6f complex subunit (petM))
- AT4G29520 (nucleophosmin)
- LHCA1 (chlorophyll a-b binding protein 6)
- AT5G48790 (LOW PSII ACCUMULATION protein (DUF1995))
- PSBQ-2 (photosystem II subunit Q-2)
- AT5G45500 (RNI-like superfamily protein)
- GLDP2 (glycine decarboxylase P-protein 2)
- FBA2 (fructose-bisphosphate aldolase 2)
- RLK902
- AT5G15200 (Ribosomal protein S4)
- LACS6 (long-chain acyl-CoA synthetase 6)
- AT4G34220 (Leucine-rich repeat protein kinase family protein)
- PSBR (photosystem II subunit R)
- SAL2 (Inositol monophosphatase family protein)
